reduced ferredoxin:dinitrogen oxidoreductase (ATP-hydrolysing)
KEGG reaction R00153

[Equation]
Hydrazine + 2 e- + 2 H+ <=> 2 Ammonia

[Compounds]
* Ammonia (C00014, NH3)
* H+ (C00080, H)
* e- (C05359)
* Hydrazine (C05361, N2H4)

[Enzymes]
* 1.18.3.1 Transferred to (EC 1.18.6.1)

[Comment]
* a part of multi-step reaction (see R05185, R00002+R00067+R00153+R02802+R04782)
